MNXR187081: cAATRP synthetase

Reaction: diphosphate (MNXM11) + alpha-acetyl-gamma-(beta-indolyl)methyltetramate (MNXM1363694) + AMP (MNXM728294) + ACP (MNXM740696) = ATP (MNXM3) + acetoacetyl-[acp] (MNXM727386) + L-tryptophan (MNXM741553)
Not balanced or not checked.
Compounds:
- diphosphate (MNXM11; chebi:33019), HO7P2, charge -3, SMILES [H]OP(=O)([O-])OP(=O)([O-])[O-]
- alpha-acetyl-gamma-(beta-indolyl)methyltetramate (MNXM1363694; seedM:cpd33509), C15H13N2O3, charge -1, SMILES CC(=O)C1=C([O-])[C@H](CC2=CNC3=CC=CC=C23)NC1=O
- AMP (MNXM728294; chebi:456215), C10H12N5O7P, charge -2, SMILES NC1=NC=NC2=C1N=CN2[C@@H]1O[C@H](COP(=O)([O-])[O-])[C@@H](O)[C@H]1O
- ACP (MNXM740696; seedM:cpd11493)
- ATP (MNXM3; chebi:30616), C10H12N5O13P3, charge -4, SMILES NC1=NC=NC2=C1N=CN2[C@@H]1O[C@H](COP(=O)([O-])OP(=O)([O-])OP(=O)([O-])[O-])[C@@H](O)[C@H]1O
- acetoacetyl-[acp] (MNXM727386; chebi:2393), C4H5O2S*, charge 0, SMILES [*]SC(=O)CC(C)=O
- L-tryptophan (MNXM741553; chebi:57912), C11H12N2O2, charge 0, SMILES [NH3+][C@@H](CC1=CNC2=C1C=CC=C2)C(=O)[O-]

The same reaction in each source database:
- ModelSEED rxn46796 (cAATRP synthetase): ATP + L-Tryptophan + Acetoacetyl-ACP = PPi + AMP + 3 H+ + ACP + alpha-acetyl-gamma-(beta-indolyl)methyltetramate
